MNXR168043: reaction in the MetaNetX namespace

Reaction: a 2-acyl-sn-glycero-3-phosphocholine + (9Z)-octadecenoate = a 1-(9Z-octadecenoyl)-2-acyl-sn-glycero-3-phosphocholine + H2O
Not balanced or not checked.

The same reaction in each source database:
- Rhea 41720: a 1-(9Z-octadecenoyl)-2-acyl-sn-glycero-3-phosphocholine + H2O = a 2-acyl-sn-glycero-3-phosphocholine + (9Z)-octadecenoate + H(+)
